1-methylpyrrolinium biosynthesis

Organisms with evidence: Atropa belladonna, Hyoscyamus albus, Hyoscyamus niger, Solanum tuberosum, Nicotiana tabacum
Source: PlantCyc 17.0

Identifier: PWY-5315
Pathway class: Alkaloid Biosynthesis
Part of: superpathway of nicotine biosynthesis; superpathway of hyoscyamine (atropine) and scopolamine biosynthesis
Expected taxonomic range: Solanaceae
References: PMID 15084741, 18567891, 16653064, 10688399, 15604745, 16667438

Summary:
N-methylpyrrolinium cation, derived from putrescine, is a major branch-point metabolite in alkaloid metabolism. The medicinal tropane alkaloids hyocyamine and scopolamine, as well as the non-tropane alkaloid nicotine are derived from this intermediate. The fore-mentioned alkaloids generally accumulate in roots of solanaceous plants. Putrescine methyltransferase is the first committed enzyme specific to the biosynthesis of these alkaloids. It diverts the metabolism of putrescine from polyamine synthesis to alkaloid synthesis.

Steps:
1. S-adenosyl-L-methionine + putrescine => H+ + S-adenosyl-L-homocysteine + N-methylputrescine (EC 2.1.1.53; PUTRESCINE-N-METHYLTRANSFERASE-RXN)
   enzyme: putrescine N-methyltransferase [Hyoscyamus albus], encoded by PMT; inhibited by Mn2+, Cu2+, Zn2+, n-butylamine (competitive), cyclohexylamine (competitive), S-adenosyl-L-homocysteine (noncompetitive), S-adenosyl-L-homocysteine (competitive); evidence: PMID 16653064. Note: Putrescine methyltransferase (PMT) is the first committed enzyme specific to alkaloid biosynthesis. It diverts the metabolism of putrescine from polyamine synthesis to alkaloid synthesis. In this study, PMT activity was detected in the genera of Hyoscyamus, Datura, Duboisia, Atropa, Physochlaina, and Physalis. PMT activity was only detected in roots. In all species mentioned above, branch roots showed higher activity than main roots. A rough correlation of PMT activity and alkaloid content was also found. The enzyme was partially purified from Hyoscyamus albus. Unlike some methyltransferases that require Mg2+ for maximum activity, no such requirement was found for the H. albus PMT. EDTA was not found inhibitory, either. S-adenosyl-homocysteine is a competitive inhibitor with respect to SAM, and a noncompetitive inhibitor with respect to putrescine.
   enzyme: putrescine N-methyltransferase [Nicotiana tabacum], gene not recorded; inhibited by p-chloromercuribenzoate, Ag+. Note: A tobacco Putrescine methyltransferase (PMT) was partially purified. The enzyme is highly specific for putrescine, and is exclusively present in the roots.
   enzyme: putrescine N-methyltransferase [Solanum tuberosum], encoded by PMT1; inhibited by n-butylamine, cadaverine; evidence: PMID 16088399. Note: Potato contains neither nicotine nor the tropane alkaloid scopolamine. It however contains the nortropane alkaloids calystegines, particularly in tubers and tuber sprouts. Calystegines are glycosidase inhibitors. There are two Putrescine methyltransferase (PMT) genes in potato. The PMT1 cDNA was shown encode an active PMT, whereas the PMT2 cDNA was not. Heterologous expression of the PMT1 cDNA in E. coli indicated that PMT1 is highly specific for putrescine. No other amines were accepted as substrates. The PMT1 gene transcripts were only detected in sprouting tuber eyes.
   enzyme: putrescine N-methyltransferase [Nicotiana tabacum], encoded by PMT; evidence: PMID 8038607. Note: A cDNA of Putrescine methyltransferase (PMT) has been cloned from tobacco. The gene expression of the tobacco PMT is down regulated by auxin.
2. N-methylputrescine + H2O + dioxygen => N-methylaminobutanal + ammonium + hydrogen peroxide (EC 1.4.3.22; RXN-8244)
   enzyme: N-methylputrescine oxidase [Hyoscyamus niger], gene not recorded; inhibited by Hg2+, Cu2+, potassium cyanide
   enzyme: N-methylputrescine oxidase [Nicotiana tabacum], encoded by MPO1; evidence: PMID 15604745, 17174363. Note: The tobacco diamine oxidase (DAO) preferentially oxidizes N-methylputrescine over putrescine and is frequently referred to as methylputrescine oxidase (MPO). A previous report on the purification of the tobacco MPO was later proven un-specific. The purified protein was shown to be an S-adenosylhomocysteine hydrolase, which associates/interacts with MPO. A cDNA of tobacco MPO was isolated using a sequence homology-based approach. The recombinant protein, expressed in E. coli, utilizes N-methylputrescine 10 times more efficient than putrescine.
3. N-methylaminobutanal => 1-methylpyrrolinium + H2O (RXN-8246; spontaneous)

Genes (3): PMT, PMT1, MPO1
